Ribosomal RNA large subunit methyltransferase E (gene RLME, UniProt A5UKI5, HMDBP12070); also called 23S rRNA Um2552 methyltransferase, rRNA (uridine-2'-O-)-methyltransferase

Organism: Methanobrevibacter smithii ATCC 35061
EC: 2.1.1.166
Specific function: Specifically methylates the uridine in position 2552 of 23S rRNA at the 2'-O position of the ribose in the fully assembled 50S ribosomal subunit.
Domains: FtsJ (PF01728)

Associated metabolites:
2'-O-Methyluridine

Gene Ontology:
Cellular component: cytoplasm
Molecular function: rRNA (uridine-2'-O-)-methyltransferase activity

References:
PMID 17563350